Fasciculol E
KEGG compound C19957

## Properties
Formula: C39H65NO11
Exact mass: 723.4558
Mol weight: 723.93

## Classification
Natural toxins > Fungal toxins > Mushroom toxins > Terpenoids

## Cross-references
CAS: 65694-20-4
PubChem: 135626423
KNApSAcK: C00034513
